Pentose and glucuronate interconversion in Escherichia coli O157:H7

Class: Carbohydrate metabolism

Member: Altronate oxidoreductase, gene uxaB (Z2184), UniProt P0A6L8, EC 1.1.1.58
  D-altronate + NAD(+) = keto-D-tagaturonate + NADH + H(+) [RHEA:17813]
Member: Uronate isomerase, gene uxaC (Z4445), UniProt Q8XAI7, EC 5.3.1.12
  D-glucuronate = D-fructuronate [RHEA:13049]
  aldehydo-D-galacturonate = keto-D-tagaturonate [RHEA:27702]
  Evidence for the pathway: by sequence model
Member: Mannonate dehydratase, gene uxuA (Z5920), UniProt Q8XEG9, EC 4.2.1.8
  D-mannonate = 2-dehydro-3-deoxy-D-gluconate + H2O [RHEA:20097]
  Cofactors: Fe(2+), Mn(2+)
  Function: Catalyzes the dehydration of D-mannonate.
  Evidence for the pathway: by sequence model
